# Il33
Organism: Mus musculus
Protein name: Interleukin-33

Receptors in cell-cell communication lists:
- Il1rl1 (Interleukin-1 receptor-like 1): listed by Baccin 2020, CellTalkDB, ConnectomeDB2025, NicheNet v1, OmniPath ligrecextra, Yuzwa 2016; inferred from the human pair; predicted; stimulation; Interleukin; secreted ligand; curators' verdict: correct; PMID 16286016, 19996325, 20926795, 29763370, 29247993, 17145710, 19439663, 23980170, 19559631, 18450470, 19836339
- Il1rap (Interleukin-1 receptor accessory protein): listed by CellTalkDB, ConnectomeDB2025, NicheNet v1, OmniPath ligrecextra; inferred from the human pair; predicted; stimulation; PMID 20200353, 17675517, 18003919, 18450470, 19996325, 19836339
- Il1r1 (Interleukin-1 receptor type 1): listed by NicheNet v1; predicted
- Il1rap+Il1rl1: listed by LIANA mouse consensus
- Il1rl1+Il1rap: listed by CellChatDB v2; IL1 signalling; secreted signaling; KEGG: mmu04060
- Kit (Mast/stem cell growth factor receptor Kit): listed by CellTalkDB; PMID 20200353